Published model iRS605_fixed: Pyruvate metabolism
Organism: an organism that the file does not name
6 reactions.
The model file names no subsystems; reactions are grouped by the subsystem or pathway that their identifiers have in BiGG, VMH, KEGG or MetaCyc, so a group may be only a fragment of its pathway.

reaction | equation | compartment | EC | gene rule | PMID
acetate kinase | Acetate + ATP <-> Acetyl phosphate + ADP | cytosol | 2.7.2.1, 2.7.2.15 | - | -
phosphotransacetylase | Acetyl-CoA + Phosphate <-> Acetyl phosphate + CoA | cytosol | 2.3.1.8 | - | -
acetyl-CoA synthetase | Acetate + ATP + CoA -> Acetyl-CoA + AMP + Diphosphate | cytosol | 6.2.1.1 | - | -
acetaldehyde-CoA dehydrogenase | Acetyl-CoA + 2 H+ + 2 NADH <-> CoA + Ethanol + 2 NAD+ | cytosol | - | - | -
alcohol dehydrogenase (ethanol: NAD) | Ethanol + NAD+ <-> Acetaldehyde + H+ + NADH | cytosol | 1.1.1.1, 1.1.1.71 | - | -
acetaldehyde dehydrogenase (acetylating) | Acetaldehyde + CoA + NAD+ -> Acetyl-CoA + H+ + NADH | cytosol | - | - | -